# C5x-C8y:*-*:C2x+C8y+O5x-C8x+C8y+O1a; C5x-C8y:*-*:C2x+C8y+O5x-C8x+C8y+O1a
KEGG reaction class RC01717 (atom-type changes at the reaction centre, the different atoms and the matched atoms)

Substrate-product pairs:
* 1,4-Naphthoquinone / 1,4-Dihydroxynaphthalene
* Pyrene-1,6-dione / 1,6-Dihydroxypyrene
* Pyrene-1,8-dione / 1,8-Dihydroxypyrene

Reactions:
* 1,4-Dihydroxynaphthalene <=> 1,4-Naphthoquinone (R07019)
* 1,6-Dihydroxypyrene <=> Pyrene-1,6-dione (R09173)
* 1,8-Dihydroxypyrene <=> Pyrene-1,8-dione (R09176)

Pathways:
* Polycyclic aromatic hydrocarbon degradation (rn00624)
* Metabolism of xenobiotics by cytochrome P450 (rn00980)
* Microbial metabolism in diverse environments (rn01120)
